A human signalling or metabolic network element (an asterisk marks a variant)

## Definition
KIF23 == (TUBA+TUBB)

## Steps
1) KIF23 forms a complex with (TUBA+TUBB) ((TUBA1A, TUBA1B, TUBA1C, TUBA3C, TUBA3D, TUBA3E, TUBA4A, TUBA8)+(TUBB, TUBB1, TUBB2A, TUBB2B, TUBB3, TUBB4A, TUBB4B, TUBB6, TUBB8)).

## Genes
  KIF23; kinesin family member 23 (GeneID 9493)
  TUBA1A; tubulin alpha 1a (GeneID 7846)
  TUBA1B; tubulin alpha 1b (GeneID 10376)
  TUBA1C; tubulin alpha 1c (GeneID 84790)
  TUBA3C; tubulin alpha 3c (GeneID 7278)
  TUBA3D; tubulin alpha 3d (GeneID 113457)
  TUBA3E; tubulin alpha 3e (GeneID 112714)
  TUBA4A; tubulin alpha 4a (GeneID 7277)
  TUBA8; tubulin alpha 8 (GeneID 51807)
  TUBB; tubulin beta class I (GeneID 203068)
  TUBB1; tubulin beta 1 class VI (GeneID 81027)
  TUBB2A; tubulin beta 2A class IIa (GeneID 7280)
  TUBB2B; tubulin beta 2B class IIb (GeneID 347733)
  TUBB3; tubulin beta 3 class III (GeneID 10381)
  TUBB4A; tubulin beta 4A class IVa (GeneID 10382)
  TUBB4B; tubulin beta 4B class IVb (GeneID 10383)
  TUBB6; tubulin beta 6 class V (GeneID 84617)
  TUBB8; tubulin beta 8 class VIII (GeneID 347688)

This network is Anterograde dendrite transport, Kinesin-6.
KEGG network element N01844, Homo sapiens
Type: Reference

## Network maps
  Cytoskeleton in neurons (nt06541)

## References
  Lin S et al. Mitotic motors coregulate microtubule patterns in axons and dendrites. J Neurosci 32:14033-49 (2012) PMID:23035110
